iECED1_1282: Glycerophospholipid Metabolism (part 1 of 2)
Organism: Escherichia coli ED1a
246 reactions and 24 genes.

1. Acyl-(acyl carrier protein):phosphate acyltransferase (C12:0)
   Dodecanoyl-ACP (n-C12:0ACP) + H+ + Phosphate => Acyl carrier protein + Dodecanoly-phosphate (n-C12:0)  (cytosol)
   Genes: acpP [ECED1_1237] and plsX [ECED1_1233]

2. Acyl-phosphate:glycerol-3-phosphate acyltransferase (C12:0)
   Dodecanoly-phosphate (n-C12:0) + Glycerol 3-phosphate => 1-dodecanoyl-sn-glycerol 3-phosphate + H+ + Phosphate  (cytosol)
   Genes: plsY [ECED1_3728]

3. 1-tetradecanoyl-sn-glycerol 3-phosphate O-acyltransferase (n-C12:0), EC 2.3.1.51
   1-dodecanoyl-sn-glycerol 3-phosphate + Dodecanoyl-ACP (n-C12:0ACP) => Acyl carrier protein + 1,2-didodecanoyl-sn-glycerol 3-phosphate  (cytosol)
   Genes: plsC [ECED1_3676]

4. CDP-diacylglycerol synthetase (n-C12:0), EC 2.7.7.41
   CTP + H+ + 1,2-didodecanoyl-sn-glycerol 3-phosphate => CDP-1,2-didodecanoylglycerol + Diphosphate  (cytosol)
   Genes: cdsA [ECED1_0181]

5. CDP-Diacylglycerol pyrophostatase (n-C12:0), EC 3.6.1.26
   CDP-1,2-didodecanoylglycerol + H2O => CMP + 2 H+ + 1,2-didodecanoyl-sn-glycerol 3-phosphate  (cytosol)
   Genes: cdh [ECED1_4620]

6. Phosphatidate phosphatase (n-C12:0)
   H2O + 1,2-didodecanoyl-sn-glycerol 3-phosphate => 1,2-Diacyl-sn-glycerol (didodecanoyl, n-C12:0) + Phosphate  (cytosol)
   Genes: pgpB [ECED1_1488]

7. Diacylglycerol kinase (n-C12:0)
   1,2-Diacyl-sn-glycerol (didodecanoyl, n-C12:0) + ATP => ADP + H+ + 1,2-didodecanoyl-sn-glycerol 3-phosphate  (cytosol)
   Genes: dgkA [ECED1_4757]

8. Phosphatidylserine syntase (n-C12:0), EC 2.7.8.8
   CDP-1,2-didodecanoylglycerol + L-Serine => CMP + H+ + Phosphatidylserine (didodecanoyl, n-C12:0)  (cytosol)
   Genes: pssA [ECED1_3017]

9. Phosphatidylserine decarboxylase (n-C12:0), EC 4.1.1.65
   H+ + Phosphatidylserine (didodecanoyl, n-C12:0) => CO2 + Phosphatidylethanolamine (didodecanoyl, n-C12:0)  (cytosol)
   Genes: psd [ECED1_4947]

10. Phosphatidylglycerol synthase (n-C12:0), EC 2.7.8.5
   CDP-1,2-didodecanoylglycerol + Glycerol 3-phosphate => CMP + H+ + Phosphatidylglycerophosphate (didodecanoyl, n-C12:0)  (cytosol)
   Genes: pgsA [ECED1_2177]

11. Phosphatidylglycerol phosphate phosphatase (n-C14:0), EC 3.1.3.27
   H2O + Phosphatidylglycerophosphate (didodecanoyl, n-C12:0) => Phosphatidylglycerol (didodecanoyl, n-C12:0) + Phosphate  (cytosol)
   Genes: pgpB [ECED1_1488] or pgpA [ECED1_0441]

12. Lysophospholipase L2 (acyltransferase, 2-acyl-glycerophosphoethanolamine, n-C12:0)
   2-Acyl-sn-glycero-3-phosphoethanolamine (n-C12:0) + Phosphatidylglycerol (didodecanoyl, n-C12:0) => Acyl phosphatidylglycerol (n-C12:0) + Sn-Glycero-3-phosphoethanolamine  (cytosol)
   Genes: pldB [ECED1_4510]

13. Glycerophosphodiester phosphodiesterase (Glycerophosphoethanolamine), EC 3.1.4.46, 3.1.4.2
   Sn-Glycero-3-phosphoethanolamine + H2O => Ethanolamine + Glycerol 3-phosphate + H+  (cytosol)
   Genes: ugpQ [ECED1_4122]

14. Acyl-phosphate:glycerol-3-phosphate acyltransferase (C14:0)
   Glycerol 3-phosphate + Tetradecanoyl-phosphate (n-C14:0) => 1-tetradecanoyl-sn-glycerol 3-phosphate + H+ + Phosphate  (cytosol)
   Genes: plsY [ECED1_3728]

15. 1-tetradecanoyl-sn-glycerol 3-phosphate O-acyltransferase (n-C14:0), EC 2.3.1.51
   1-tetradecanoyl-sn-glycerol 3-phosphate + Myristoyl-ACP (n-C14:0ACP) => Acyl carrier protein + 1,2-ditetradecanoyl-sn-glycerol 3-phosphate  (cytosol)
   Genes: plsC [ECED1_3676]

16. CDP-diacylglycerol synthetase (n-C14:0), EC 2.7.7.41
   CTP + H+ + 1,2-ditetradecanoyl-sn-glycerol 3-phosphate => CDP-1,2-ditetradecanoylglycerol + Diphosphate  (cytosol)
   Genes: cdsA [ECED1_0181]

17. CDP-Diacylglycerol pyrophostatase (n-C14:0), EC 3.6.1.26
   CDP-1,2-ditetradecanoylglycerol + H2O => CMP + 2 H+ + 1,2-ditetradecanoyl-sn-glycerol 3-phosphate  (cytosol)
   Genes: cdh [ECED1_4620]

18. Phosphatidate phosphatase (n-C14:0)
   H2O + 1,2-ditetradecanoyl-sn-glycerol 3-phosphate => 1,2-Diacyl-sn-glycerol (ditetradecanoyl, n-C14:0) + Phosphate  (cytosol)
   Genes: pgpB [ECED1_1488]

19. Diacylglycerol kinase (n-C14:0)
   1,2-Diacyl-sn-glycerol (ditetradecanoyl, n-C14:0) + ATP => ADP + H+ + 1,2-ditetradecanoyl-sn-glycerol 3-phosphate  (cytosol)
   Genes: dgkA [ECED1_4757]

20. Phosphatidylglycerol synthase (n-C14:0)
   CDP-1,2-ditetradecanoylglycerol + Glycerol 3-phosphate => CMP + H+ + Phosphatidylglycerophosphate (ditetradecanoyl, n-C14:0)  (cytosol)
   Genes: pgsA [ECED1_2177]

21. Phosphatidylglycerol phosphate phosphatase (n-C14:0)
   H2O + Phosphatidylglycerophosphate (ditetradecanoyl, n-C14:0) => Phosphatidylglycerol (ditetradecanoyl, n-C14:0) + Phosphate  (cytosol)
   Genes: pgpB [ECED1_1488] or pgpA [ECED1_0441]

22. Lysophospholipase L2 (acyltransferase, 2-acyl-glycerophosphoethanolamine, n-C14:0)
   2-Acyl-sn-glycero-3-phosphoethanolamine (n-C14:0) + Phosphatidylglycerol (ditetradecanoyl, n-C14:0) => Acyl phosphatidylglycerol (n-C14:0) + Sn-Glycero-3-phosphoethanolamine  (cytosol)
   Genes: pldB [ECED1_4510]

23. Lysophospholipase L2 (acyltransferase, 2-acyl-glycerophosphoglycerol, n-C14:0)
   2-Acyl-sn-glycero-3-phosphoglycerol (n-C14:0) + Phosphatidylglycerol (ditetradecanoyl, n-C14:0) => Acyl phosphatidylglycerol (n-C14:0) + Glycerophosphoglycerol  (cytosol)
   Genes: pldB [ECED1_4510]

24. Glycerophosphodiester phosphodiesterase (Glycerophosphoglycerol), EC 3.1.4.46
   Glycerophosphoglycerol + H2O => Glycerol 3-phosphate + Glycerol + H+  (cytosol)
   Genes: ugpQ [ECED1_4122]

25. Acyl-phosphate:glycerol-3-phosphate acyltransferase (C14:1)
   Glycerol 3-phosphate + Tetradecanoyl-phosphate (n-C14:1) => 1-tetradec-7-enoyl-sn-glycerol 3-phosphate + H+ + Phosphate  (cytosol)
   Genes: plsY [ECED1_3728]

26. 1-tetradec-7-enoyl-sn-glycerol 3-phosphate O-acyltransferase (n-C14:1), EC 2.3.1.51
   1-tetradec-7-enoyl-sn-glycerol 3-phosphate + Cis-tetradec-7-enoyl-[acyl-carrier protein] (n-C14:1) => Acyl carrier protein + 1,2-ditetradec-7-enoyl-sn-glycerol 3-phosphate  (cytosol)
   Genes: plsC [ECED1_3676]

27. CDP-diacylglycerol synthetase (n-C14:1), EC 2.7.7.41
   CTP + H+ + 1,2-ditetradec-7-enoyl-sn-glycerol 3-phosphate => CDP-1,2-ditetradec-7-enoylglycerol + Diphosphate  (cytosol)
   Genes: cdsA [ECED1_0181]

28. CDP-Diacylglycerol pyrophostatase (n-C14:1), EC 3.6.1.26
   CDP-1,2-ditetradec-7-enoylglycerol + H2O => CMP + 2 H+ + 1,2-ditetradec-7-enoyl-sn-glycerol 3-phosphate  (cytosol)
   Genes: cdh [ECED1_4620]

29. Phosphatidate phosphatase (n-C14:1)
   H2O + 1,2-ditetradec-7-enoyl-sn-glycerol 3-phosphate => 1,2-Diacyl-sn-glycerol (ditetradec-7-enoyl, n-C14:1) + Phosphate  (cytosol)
   Genes: pgpB [ECED1_1488]

30. Diacylglycerol kinase (n-C14:1)
   1,2-Diacyl-sn-glycerol (ditetradec-7-enoyl, n-C14:1) + ATP => ADP + H+ + 1,2-ditetradec-7-enoyl-sn-glycerol 3-phosphate  (cytosol)
   Genes: dgkA [ECED1_4757]

31. Phosphatidylglycerol synthase (n-C14:1)
   CDP-1,2-ditetradec-7-enoylglycerol + Glycerol 3-phosphate => CMP + H+ + Phosphatidylglycerophosphate (ditetradec-7-enoyl, n-C14:1)  (cytosol)
   Genes: pgsA [ECED1_2177]

32. Phosphatidylglycerol phosphate phosphatase (n-C14:1)
   H2O + Phosphatidylglycerophosphate (ditetradec-7-enoyl, n-C14:1) => Phosphatidylglycerol (ditetradec-7-enoyl, n-C14:1) + Phosphate  (cytosol)
   Genes: pgpB [ECED1_1488] or pgpA [ECED1_0441]

33. Lysophospholipase L2 (acyltransferase, 2-acyl-glycerophosphoethanolamine, n-C14:1)
   2-Acyl-sn-glycero-3-phosphoethanolamine (n-C14:1) + Phosphatidylglycerol (ditetradec-7-enoyl, n-C14:1) => Acyl phosphatidylglycerol (n-C14:1) + Sn-Glycero-3-phosphoethanolamine  (cytosol)
   Genes: pldB [ECED1_4510]

34. Lysophospholipase L2 (acyltransferase, 2-acyl-glycerophosphoglycerol, n-C14:1)
   2-Acyl-sn-glycero-3-phosphoglycerol (n-C14:1) + Phosphatidylglycerol (ditetradec-7-enoyl, n-C14:1) => Acyl phosphatidylglycerol (n-C14:1) + Glycerophosphoglycerol  (cytosol)
   Genes: pldB [ECED1_4510]

35. Phosphatidylserine syntase (n-C14:1)
   CDP-1,2-ditetradec-7-enoylglycerol + L-Serine => CMP + H+ + Phosphatidylserine (ditetradec-7-enoyl, n-C14:1)  (cytosol)
   Genes: pssA [ECED1_3017]

36. Phosphatidylserine decarboxylase (n-C14:1)
   H+ + Phosphatidylserine (ditetradec-7-enoyl, n-C14:1) => CO2 + Phosphatidylethanolamine (ditetradec-7-enoyl, n-C14:1)  (cytosol)
   Genes: psd [ECED1_4947]

37. Acyl-phosphate:glycerol-3-phosphate acyltransferase (C16:0)
   Glycerol 3-phosphate + Hexadecanoyl-phosphate (n-C16:0) => 1-hexadecanoyl-sn-glycerol 3-phosphate + H+ + Phosphate  (cytosol)
   Genes: plsY [ECED1_3728]

38. 1-hexadecanoyl-sn-glycerol 3-phosphate O-acyltransferase (n-C16:0), EC 2.3.1.51
   1-hexadecanoyl-sn-glycerol 3-phosphate + Palmitoyl-ACP (n-C16:0ACP) => Acyl carrier protein + 1,2-dihexadecanoyl-sn-glycerol 3-phosphate  (cytosol)
   Genes: plsC [ECED1_3676]

39. CDP-diacylglycerol synthetase (n-C16:0), EC 2.7.7.41
   CTP + H+ + 1,2-dihexadecanoyl-sn-glycerol 3-phosphate => CDP-1,2-dihexadecanoylglycerol + Diphosphate  (cytosol)
   Genes: cdsA [ECED1_0181]

40. CDP-Diacylglycerol pyrophostatase (n-C16:0), EC 3.6.1.26
   CDP-1,2-dihexadecanoylglycerol + H2O => CMP + 2 H+ + 1,2-dihexadecanoyl-sn-glycerol 3-phosphate  (cytosol)
   Genes: cdh [ECED1_4620]

41. Phosphatidate phosphatase (n-C16:0), EC 3.1.3.4
   H2O + 1,2-dihexadecanoyl-sn-glycerol 3-phosphate => 1,2-Diacyl-sn-glycerol (dihexadecanoyl, n-C16:0) + Phosphate  (cytosol)
   Genes: pgpB [ECED1_1488]

42. Diacylglycerol kinase (n-C16:0), EC 2.7.1.107
   1,2-Diacyl-sn-glycerol (dihexadecanoyl, n-C16:0) + ATP => ADP + H+ + 1,2-dihexadecanoyl-sn-glycerol 3-phosphate  (cytosol)
   Genes: dgkA [ECED1_4757]

43. Phosphatidylglycerol synthase (n-C16:0), EC 2.7.8.5
   CDP-1,2-dihexadecanoylglycerol + Glycerol 3-phosphate => CMP + H+ + Phosphatidylglycerophosphate (dihexadecanoyl, n-C16:0)  (cytosol)
   Genes: pgsA [ECED1_2177]

44. Phosphatidylglycerol phosphate phosphatase (n-C16:0), EC 3.1.3.27
   H2O + Phosphatidylglycerophosphate (dihexadecanoyl, n-C16:0) => Phosphatidylglycerol (dihexadecanoyl, n-C16:0) + Phosphate  (cytosol)
   Genes: pgpA [ECED1_0441] or pgpB [ECED1_1488]

45. Lysophospholipase L2 (acyltransferase, 2-acyl-glycerophosphoethanolamine, n-C16:0)
   2-Acyl-sn-glycero-3-phosphoethanolamine (n-C16:0) + Phosphatidylglycerol (dihexadecanoyl, n-C16:0) => Acyl phosphatidylglycerol (n-C16:0) + Sn-Glycero-3-phosphoethanolamine  (cytosol)
   Genes: pldB [ECED1_4510]

46. Lysophospholipase L2 (acyltransferase, 2-acyl-glycerophosphoglycerol, n-C16:0)
   2-Acyl-sn-glycero-3-phosphoglycerol (n-C16:0) + Phosphatidylglycerol (dihexadecanoyl, n-C16:0) => Acyl phosphatidylglycerol (n-C16:0) + Glycerophosphoglycerol  (cytosol)
   Genes: pldB [ECED1_4510]

47. Phosphatidylserine syntase (n-C16:0), EC 2.7.8.8
   CDP-1,2-dihexadecanoylglycerol + L-Serine => CMP + H+ + Phosphatidylserine (dihexadecanoyl, n-C16:0)  (cytosol)
   Genes: pssA [ECED1_3017]

48. Phosphatidylserine decarboxylase (n-C16:0), EC 4.1.1.65
   H+ + Phosphatidylserine (dihexadecanoyl, n-C16:0) => CO2 + Phosphatidylethanolamine (dihexadecanoyl, n-C16:0)  (cytosol)
   Genes: psd [ECED1_4947]

49. Acyl-phosphate:glycerol-3-phosphate acyltransferase (C16:1)
   Glycerol 3-phosphate + Hexadecanoyl-phosphate (n-C16:1) => 1-hexadec-9-enoyl-sn-glycerol 3-phosphate + H+ + Phosphate  (cytosol)
   Genes: plsY [ECED1_3728]

50. 1-hexadec-7-enoyl-sn-glycerol 3-phosphate O-acyltransferase (n-C16:1), EC 2.3.1.51
   1-hexadec-9-enoyl-sn-glycerol 3-phosphate + Cis-hexadec-9-enoyl-[acyl-carrier protein] (n-C16:1) => Acyl carrier protein + 1,2-dihexadec-9-enoyl-sn-glycerol 3-phosphate  (cytosol)
   Genes: plsC [ECED1_3676]

51. CDP-diacylglycerol synthetase (n-C16:1), EC 2.7.7.41
   CTP + H+ + 1,2-dihexadec-9-enoyl-sn-glycerol 3-phosphate => CDP-1,2-dihexadec-9-enoylglycerol + Diphosphate  (cytosol)
   Genes: cdsA [ECED1_0181]

52. CDP-Diacylglycerol pyrophostatase (n-C16:1), EC 3.6.1.26
   CDP-1,2-dihexadec-9-enoylglycerol + H2O => CMP + 2 H+ + 1,2-dihexadec-9-enoyl-sn-glycerol 3-phosphate  (cytosol)
   Genes: cdh [ECED1_4620]

53. Phosphatidate phosphatase (n-C16:1)
   H2O + 1,2-dihexadec-9-enoyl-sn-glycerol 3-phosphate => 1,2-Diacyl-sn-glycerol (dihexadec-9-enoyl, n-C16:1) + Phosphate  (cytosol)
   Genes: pgpB [ECED1_1488]

54. Diacylglycerol kinase (n-C16:1)
   1,2-Diacyl-sn-glycerol (dihexadec-9-enoyl, n-C16:1) + ATP => ADP + H+ + 1,2-dihexadec-9-enoyl-sn-glycerol 3-phosphate  (cytosol)
   Genes: dgkA [ECED1_4757]

55. Phosphatidylglycerol synthase (n-C16:1), EC 2.7.8.5
   CDP-1,2-dihexadec-9-enoylglycerol + Glycerol 3-phosphate => CMP + H+ + Phosphatidylglycerophosphate (dihexadec-9-enoyl, n-C16:1)  (cytosol)
   Genes: pgsA [ECED1_2177]

56. Phosphatidylglycerol phosphate phosphatase (n-C16:1), EC 3.1.3.27
   H2O + Phosphatidylglycerophosphate (dihexadec-9-enoyl, n-C16:1) => Phosphatidylglycerol (dihexadec-9-enoyl, n-C16:1) + Phosphate  (cytosol)
   Genes: pgpB [ECED1_1488] or pgpA [ECED1_0441]

57. Cyclopropane fatty acid synthase (Phosphatidylglycerol, n-C16:0), EC 2.1.1.79
   2 S-Adenosyl-L-methionine + Phosphatidylglycerol (dihexadec-9-enoyl, n-C16:1) => 2 S-Adenosyl-L-homocysteine + Cyclopropane phosphatidylglycerol (dihexadec-9,10-cyclo-anoyl, n-C16:0 cyclo) + 2 H+  (cytosol)
   Genes: cfa [ECED1_1860]

58. Lysophospholipase L2 (acyltransferase, 2-acyl-glycerophosphoethanolamine, n-C16:1)
   2-Acyl-sn-glycero-3-phosphoethanolamine (n-C16:1) + Phosphatidylglycerol (dihexadec-9-enoyl, n-C16:1) => Acyl phosphatidylglycerol (n-C16:1) + Sn-Glycero-3-phosphoethanolamine  (cytosol)
   Genes: pldB [ECED1_4510]

59. Lysophospholipase L2 (acyltransferase, 2-acyl-glycerophosphoglycerol, n-C16:1)
   2-Acyl-sn-glycero-3-phosphoglycerol (n-C16:1) + Phosphatidylglycerol (dihexadec-9-enoyl, n-C16:1) => Acyl phosphatidylglycerol (n-C16:1) + Glycerophosphoglycerol  (cytosol)
   Genes: pldB [ECED1_4510]

60. Phosphatidylserine syntase (n-C16:1), EC 2.7.8.8
   CDP-1,2-dihexadec-9-enoylglycerol + L-Serine => CMP + H+ + Phosphatidylserine (dihexadec-9-enoyl, n-C16:1)  (cytosol)
   Genes: pssA [ECED1_3017]

61. Phosphatidylserine decarboxylase (n-C16:1), EC 4.1.1.65
   H+ + Phosphatidylserine (dihexadec-9-enoyl, n-C16:1) => CO2 + Phosphatidylethanolamine (dihexadec-9enoyl, n-C16:1)  (cytosol)
   Genes: psd [ECED1_4947]

62. Cyclopropane fatty acid synthase (Phosphatidylethanolamine, n-C16:0), EC 2.1.1.79
   2 S-Adenosyl-L-methionine + Phosphatidylethanolamine (dihexadec-9enoyl, n-C16:1) => 2 S-Adenosyl-L-homocysteine + Cyclopropane phosphatidylethanolamine (dihexadec-9,10-cyclo-anoyl, n-C16:0 cyclo) + 2 H+  (cytosol)
   Genes: cfa [ECED1_1860]

63. Acyl-phosphate:glycerol-3-phosphate acyltransferase (C18:0)
   Glycerol 3-phosphate + Octadecanoyl-phosphate (n-C18:0) => 1-octadecanoyl-sn-glycerol 3-phosphate + H+ + Phosphate  (cytosol)
   Genes: plsY [ECED1_3728]

64. 1-octadecanoyl-sn-glycerol 3-phosphate O-acyltransferase (n-C18:0), EC 2.3.1.51
   1-octadecanoyl-sn-glycerol 3-phosphate + Octadecanoyl-ACP (n-C18:0ACP) => Acyl carrier protein + 1,2-dioctadecanoyl-sn-glycerol 3-phosphate  (cytosol)
   Genes: plsC [ECED1_3676]

65. CDP-diacylglycerol synthetase (n-C18:0), EC 2.7.7.41
   CTP + H+ + 1,2-dioctadecanoyl-sn-glycerol 3-phosphate => CDP-1,2-dioctadecanoylglycerol + Diphosphate  (cytosol)
   Genes: cdsA [ECED1_0181]

66. CDP-Diacylglycerol pyrophostatase (n-C18:0), EC 3.6.1.26
   CDP-1,2-dioctadecanoylglycerol + H2O => CMP + 2 H+ + 1,2-dioctadecanoyl-sn-glycerol 3-phosphate  (cytosol)
   Genes: cdh [ECED1_4620]

67. Phosphatidate phosphatase (n-C18:0)
   H2O + 1,2-dioctadecanoyl-sn-glycerol 3-phosphate => 1,2-Diacyl-sn-glycerol (dioctadecanoyl, n-C18:0) + Phosphate  (cytosol)
   Genes: pgpB [ECED1_1488]

68. Diacylglycerol kinase (n-C18:0)
   1,2-Diacyl-sn-glycerol (dioctadecanoyl, n-C18:0) + ATP => ADP + H+ + 1,2-dioctadecanoyl-sn-glycerol 3-phosphate  (cytosol)
   Genes: dgkA [ECED1_4757]

69. Phosphatidylglycerol synthase (n-C18:0), EC 2.7.8.5
   CDP-1,2-dioctadecanoylglycerol + Glycerol 3-phosphate => CMP + H+ + Phosphatidylglycerophosphate (dioctadecanoyl, n-C18:0)  (cytosol)
   Genes: pgsA [ECED1_2177]

70. Phosphatidylglycerol phosphate phosphatase (n-C18:0), EC 3.1.3.27
   H2O + Phosphatidylglycerophosphate (dioctadecanoyl, n-C18:0) => Phosphatidylglycerol (dioctadecanoyl, n-C18:0) + Phosphate  (cytosol)
   Genes: pgpA [ECED1_0441] or pgpB [ECED1_1488]

71. Lysophospholipase L2 (acyltransferase, 2-acyl-glycerophosphoethanolamine, n-C18:0)
   2-Acyl-sn-glycero-3-phosphoethanolamine (n-C18:0) + Phosphatidylglycerol (dioctadecanoyl, n-C18:0) => Acyl phosphatidylglycerol (n-C18:0) + Sn-Glycero-3-phosphoethanolamine  (cytosol)
   Genes: pldB [ECED1_4510]

72. Lysophospholipase L2 (acyltransferase, 2-acyl-glycerophosphoglycerol, n-C18:0)
   2-Acyl-sn-glycero-3-phosphoglycerol (n-C18:0) + Phosphatidylglycerol (dioctadecanoyl, n-C18:0) => Acyl phosphatidylglycerol (n-C18:0) + Glycerophosphoglycerol  (cytosol)
   Genes: pldB [ECED1_4510]

73. Phosphatidylserine syntase (n-C18:0), EC 2.7.8.8
   CDP-1,2-dioctadecanoylglycerol + L-Serine => CMP + H+ + Phosphatidylserine (dioctadecanoyl, n-C18:0)  (cytosol)
   Genes: pssA [ECED1_3017]

74. Phosphatidylserine decarboxylase (n-C18:0), EC 4.1.1.65
   H+ + Phosphatidylserine (dioctadecanoyl, n-C18:0) => CO2 + Phosphatidylethanolamine (dioctadecanoyl, n-C18:0)  (cytosol)
   Genes: psd [ECED1_4947]

75. Acyl-phosphate:glycerol-3-phosphate acyltransferase (C18:1)
   Glycerol 3-phosphate + Octadecanoyl-phosphate (n-C18:1) => 1-octadec-11-enoyl-sn-glycerol 3-phosphate + H+ + Phosphate  (cytosol)
   Genes: plsY [ECED1_3728]

76. 1-octadec-7-enoyl-sn-glycerol 3-phosphate O-acyltransferase (n-C18:1), EC 2.3.1.51
   1-octadec-11-enoyl-sn-glycerol 3-phosphate + Cis-octadec-11-enoyl-[acyl-carrier protein] (n-C18:1) => Acyl carrier protein + 1,2-dioctadec-11-enoyl-sn-glycerol 3-phosphate  (cytosol)
   Genes: plsC [ECED1_3676]

77. CDP-diacylglycerol synthetase (n-C18:1), EC 2.7.7.41
   CTP + H+ + 1,2-dioctadec-11-enoyl-sn-glycerol 3-phosphate => CDP-1,2-dioctadec-11-enoylglycerol + Diphosphate  (cytosol)
   Genes: cdsA [ECED1_0181]

78. CDP-Diacylglycerol pyrophostatase (n-C18:1), EC 3.6.1.26
   CDP-1,2-dioctadec-11-enoylglycerol + H2O => CMP + 2 H+ + 1,2-dioctadec-11-enoyl-sn-glycerol 3-phosphate  (cytosol)
   Genes: cdh [ECED1_4620]

79. Phosphatidate phosphatase (n-C18:1)
   H2O + 1,2-dioctadec-11-enoyl-sn-glycerol 3-phosphate => 1,2-Diacyl-sn-glycerol (dioctadec-11-enoyl, n-C18:1) + Phosphate  (cytosol)
   Genes: pgpB [ECED1_1488]

80. Diacylglycerol kinase (n-C18:1)
   1,2-Diacyl-sn-glycerol (dioctadec-11-enoyl, n-C18:1) + ATP => ADP + H+ + 1,2-dioctadec-11-enoyl-sn-glycerol 3-phosphate  (cytosol)
   Genes: dgkA [ECED1_4757]

81. Phosphatidylglycerol synthase (n-C18:1), EC 2.7.8.5
   CDP-1,2-dioctadec-11-enoylglycerol + Glycerol 3-phosphate => CMP + H+ + Phosphatidylglycerophosphate (dioctadec-11-enoyl, n-C18:1)  (cytosol)
   Genes: pgsA [ECED1_2177]

82. Phosphatidylglycerol phosphate phosphatase (n-C18:1), EC 3.1.3.27
   H2O + Phosphatidylglycerophosphate (dioctadec-11-enoyl, n-C18:1) => Phosphatidylglycerol (dioctadec-11-enoyl, n-C18:1) + Phosphate  (cytosol)
   Genes: pgpB [ECED1_1488] or pgpA [ECED1_0441]

83. Cyclopropane fatty acid synthase (Phosphatidylglycerol, n-C18:0), EC 2.1.1.79
   2 S-Adenosyl-L-methionine + Phosphatidylglycerol (dioctadec-11-enoyl, n-C18:1) => 2 S-Adenosyl-L-homocysteine + Cyclopropane phosphatidylglycerol (dioctadec-11,12-cyclo-anoyl, n-C18:0 cyclo) + 2 H+  (cytosol)
   Genes: cfa [ECED1_1860]

84. Lysophospholipase L2 (acyltransferase, 2-acyl-glycerophosphoethanolamine, n-C18:1)
   2-Acyl-sn-glycero-3-phosphoethanolamine (n-C18:1) + Phosphatidylglycerol (dioctadec-11-enoyl, n-C18:1) => Acyl phosphatidylglycerol (n-C18:1) + Sn-Glycero-3-phosphoethanolamine  (cytosol)
   Genes: pldB [ECED1_4510]

85. Lysophospholipase L2 (acyltransferase, 2-acyl-glycerophosphoglycerol, n-C18:1)
   2-Acyl-sn-glycero-3-phosphoglycerol (n-C18:1) + Phosphatidylglycerol (dioctadec-11-enoyl, n-C18:1) => Acyl phosphatidylglycerol (n-C18:1) + Glycerophosphoglycerol  (cytosol)
   Genes: pldB [ECED1_4510]

86. Phosphatidylserine syntase (n-C18:1), EC 2.7.8.8
   CDP-1,2-dioctadec-11-enoylglycerol + L-Serine => CMP + H+ + Phosphatidylserine (dioctadec-11-enoyl, n-C18:1)  (cytosol)
   Genes: pssA [ECED1_3017]

87. Phosphatidylserine decarboxylase (n-C18:1), EC 4.1.1.65
   H+ + Phosphatidylserine (dioctadec-11-enoyl, n-C18:1) => CO2 + Phosphatidylethanolamine (dioctadec-11-enoyl, n-C18:1)  (cytosol)
   Genes: psd [ECED1_4947]

88. Cyclopropane fatty acid synthase (Phosphatidylethanolamine, n-C18:0), EC 2.1.1.79
   2 S-Adenosyl-L-methionine + Phosphatidylethanolamine (dioctadec-11-enoyl, n-C18:1) => 2 S-Adenosyl-L-homocysteine + Cyclopropane phosphatidylethanolamine (dioctadec-11,12-cyclo-anoyl, n-C18:0 cyclo) + 2 H+  (cytosol)
   Genes: cfa [ECED1_1860]

89. Glycerol-3-phosphate acyltransferase (C12:0), EC 2.3.1.15
   Dodecanoyl-ACP (n-C12:0ACP) + Glycerol 3-phosphate => 1-dodecanoyl-sn-glycerol 3-phosphate + Acyl carrier protein  (cytosol)
   Genes: acpP [ECED1_1237] and plsB [ECED1_4756]

90. Glycerol-3-phosphate acyltransferase (C14:0), EC 2.3.1.15
   Glycerol 3-phosphate + Myristoyl-ACP (n-C14:0ACP) => 1-tetradecanoyl-sn-glycerol 3-phosphate + Acyl carrier protein  (cytosol)
   Genes: acpP [ECED1_1237] and plsB [ECED1_4756]

91. Glycerol-3-phosphate acyltransferase (C14:1), EC 2.3.1.15
   Glycerol 3-phosphate + Cis-tetradec-7-enoyl-[acyl-carrier protein] (n-C14:1) => 1-tetradec-7-enoyl-sn-glycerol 3-phosphate + Acyl carrier protein  (cytosol)
   Genes: acpP [ECED1_1237] and plsB [ECED1_4756]

92. Glycerol-3-phosphate acyltransferase (C16:0), EC 2.3.1.15
   Glycerol 3-phosphate + Palmitoyl-ACP (n-C16:0ACP) => 1-hexadecanoyl-sn-glycerol 3-phosphate + Acyl carrier protein  (cytosol)
   Genes: acpP [ECED1_1237] and plsB [ECED1_4756]

93. Glycerol-3-phosphate acyltransferase (C16:1), EC 2.3.1.15
   Glycerol 3-phosphate + Cis-hexadec-9-enoyl-[acyl-carrier protein] (n-C16:1) => 1-hexadec-9-enoyl-sn-glycerol 3-phosphate + Acyl carrier protein  (cytosol)
   Genes: acpP [ECED1_1237] and plsB [ECED1_4756]

94. Glycerol-3-phosphate acyltransferase (C18:0), EC 2.3.1.15
   Glycerol 3-phosphate + Octadecanoyl-ACP (n-C18:0ACP) => 1-octadecanoyl-sn-glycerol 3-phosphate + Acyl carrier protein  (cytosol)
   Genes: acpP [ECED1_1237] and plsB [ECED1_4756]

95. Glycerol-3-phosphate acyltransferase (C18:1), EC 2.3.1.15
   Glycerol 3-phosphate + Cis-octadec-11-enoyl-[acyl-carrier protein] (n-C18:1) => 1-octadec-11-enoyl-sn-glycerol 3-phosphate + Acyl carrier protein  (cytosol)
   Genes: acpP [ECED1_1237] and plsB [ECED1_4756]

96. Phosphatidylserine syntase (n-C14:0)
   CDP-1,2-ditetradecanoylglycerol + L-Serine => CMP + H+ + Phosphatidylserine (ditetradecanoyl, n-C14:0)  (cytosol)
   Genes: pssA [ECED1_3017]

97. Phosphatidylserine decarboxylase (n-C14:0)
   H+ + Phosphatidylserine (ditetradecanoyl, n-C14:0) => CO2 + Phosphatidylethanolamine (ditetradecanoyl, n-C14:0)  (cytosol)
   Genes: psd [ECED1_4947]

98. Lysophospholipase L2 (acyltransferase, 2-acyl-glycerophosphoglycerol, n-C12:0)
   2-Acyl-sn-glycero-3-phosphoglycerol (n-C12:0) + Phosphatidylglycerol (didodecanoyl, n-C12:0) => Acyl phosphatidylglycerol (n-C12:0) + Glycerophosphoglycerol  (cytosol)
   Genes: pldB [ECED1_4510]

99. Acylphosphatase (C12:0)
   Dodecanoly-phosphate (n-C12:0) + H2O => Dodecanoate (n-C12:0) + 2 H+ + Phosphate  (cytosol)
   Genes: yccX [ECED1_0991]

100. 2-acyl-glycerophospho-ethanolamine acyltransferase (n-C12:0)
   2-Acyl-sn-glycero-3-phosphoethanolamine (n-C12:0) + ATP + Dodecanoate (n-C12:0) => AMP + Phosphatidylethanolamine (didodecanoyl, n-C12:0) + Diphosphate  (cytosol)
   Genes: aas [ECED1_3292]

101. 2-acyl-glycerophospho-glycerol acyltransferase (n-C12:0)
   2-Acyl-sn-glycero-3-phosphoglycerol (n-C12:0) + ATP + Dodecanoate (n-C12:0) => AMP + Phosphatidylglycerol (didodecanoyl, n-C12:0) + Diphosphate  (cytosol)
   Genes: aas [ECED1_3292]

102. Acyl-(acyl carrier protein):phosphate acyltransferase (C14:0)
   H+ + Myristoyl-ACP (n-C14:0ACP) + Phosphate => Acyl carrier protein + Tetradecanoyl-phosphate (n-C14:0)  (cytosol)
   Genes: acpP [ECED1_1237] and plsX [ECED1_1233]

103. Acylphosphatase (C14:0)
   H2O + Tetradecanoyl-phosphate (n-C14:0) => 2 H+ + Phosphate + Tetradecanoate (n-C14:0)  (cytosol)
   Genes: yccX [ECED1_0991]

104. 2-acyl-glycerophospho-ethanolamine acyltransferase (n-C14:0)
   2-Acyl-sn-glycero-3-phosphoethanolamine (n-C14:0) + ATP + Tetradecanoate (n-C14:0) => AMP + Phosphatidylethanolamine (ditetradecanoyl, n-C14:0) + Diphosphate  (cytosol)
   Genes: aas [ECED1_3292]

105. 2-acyl-glycerophospho-glycerol acyltransferase (n-C14:0)
   2-Acyl-sn-glycero-3-phosphoglycerol (n-C14:0) + ATP + Tetradecanoate (n-C14:0) => AMP + Phosphatidylglycerol (ditetradecanoyl, n-C14:0) + Diphosphate  (cytosol)
   Genes: aas [ECED1_3292]

106. Acyl-(acyl carrier protein):phosphate acyltransferase (C14:1)
   H+ + Phosphate + Cis-tetradec-7-enoyl-[acyl-carrier protein] (n-C14:1) => Acyl carrier protein + Tetradecanoyl-phosphate (n-C14:1)  (cytosol)
   Genes: acpP [ECED1_1237] and plsX [ECED1_1233]

107. Acylphosphatase (C14:1)
   H2O + Tetradecanoyl-phosphate (n-C14:1) => 2 H+ + Phosphate + Tetradecenoate (n-C14:1)  (cytosol)
   Genes: yccX [ECED1_0991]

108. 2-acyl-glycerophospho-ethanolamine acyltransferase (n-C14:1)
   2-Acyl-sn-glycero-3-phosphoethanolamine (n-C14:1) + ATP + Tetradecenoate (n-C14:1) => AMP + Phosphatidylethanolamine (ditetradec-7-enoyl, n-C14:1) + Diphosphate  (cytosol)
   Genes: aas [ECED1_3292]

109. 2-acyl-glycerophospho-glycerol acyltransferase (n-C14:1)
   2-Acyl-sn-glycero-3-phosphoglycerol (n-C14:1) + ATP + Tetradecenoate (n-C14:1) => AMP + Phosphatidylglycerol (ditetradec-7-enoyl, n-C14:1) + Diphosphate  (cytosol)
   Genes: aas [ECED1_3292]

110. Acyl-(acyl carrier protein):phosphate acyltransferase (C16:0)
   H+ + Palmitoyl-ACP (n-C16:0ACP) + Phosphate => Acyl carrier protein + Hexadecanoyl-phosphate (n-C16:0)  (cytosol)
   Genes: acpP [ECED1_1237] and plsX [ECED1_1233]

111. Acylphosphatase (C16:0)
   H2O + Hexadecanoyl-phosphate (n-C16:0) => 2 H+ + Hexadecanoate (n-C16:0) + Phosphate  (cytosol)
   Genes: yccX [ECED1_0991]

112. 2-acyl-glycerophospho-ethanolamine acyltransferase (n-C16:0), EC 2.3.1.40
   2-Acyl-sn-glycero-3-phosphoethanolamine (n-C16:0) + ATP + Hexadecanoate (n-C16:0) => AMP + Phosphatidylethanolamine (dihexadecanoyl, n-C16:0) + Diphosphate  (cytosol)
   Genes: aas [ECED1_3292]

113. 2-acyl-glycerophospho-glycerol acyltransferase (n-C16:0)
   2-Acyl-sn-glycero-3-phosphoglycerol (n-C16:0) + ATP + Hexadecanoate (n-C16:0) => AMP + Phosphatidylglycerol (dihexadecanoyl, n-C16:0) + Diphosphate  (cytosol)
   Genes: aas [ECED1_3292]

114. Acyl-(acyl carrier protein):phosphate acyltransferase (C16:1)
   H+ + Cis-hexadec-9-enoyl-[acyl-carrier protein] (n-C16:1) + Phosphate => Acyl carrier protein + Hexadecanoyl-phosphate (n-C16:1)  (cytosol)
   Genes: acpP [ECED1_1237] and plsX [ECED1_1233]

115. Acylphosphatase (C16:1)
   H2O + Hexadecanoyl-phosphate (n-C16:1) => 2 H+ + Hexadecenoate (n-C16:1) + Phosphate  (cytosol)
   Genes: yccX [ECED1_0991]

116. 2-acyl-glycerophospho-ethanolamine acyltransferase (n-C16:1)
   2-Acyl-sn-glycero-3-phosphoethanolamine (n-C16:1) + ATP + Hexadecenoate (n-C16:1) => AMP + Phosphatidylethanolamine (dihexadec-9enoyl, n-C16:1) + Diphosphate  (cytosol)
   Genes: aas [ECED1_3292]

117. 2-acyl-glycerophospho-glycerol acyltransferase (n-C16:1)
   2-Acyl-sn-glycero-3-phosphoglycerol (n-C16:1) + ATP + Hexadecenoate (n-C16:1) => AMP + Phosphatidylglycerol (dihexadec-9-enoyl, n-C16:1) + Diphosphate  (cytosol)
   Genes: aas [ECED1_3292]

118. Acyl-(acyl carrier protein):phosphate acyltransferase (C18:0)
   H+ + Octadecanoyl-ACP (n-C18:0ACP) + Phosphate => Acyl carrier protein + Octadecanoyl-phosphate (n-C18:0)  (cytosol)
   Genes: acpP [ECED1_1237] and plsX [ECED1_1233]

119. Acylphosphatase (C18:0)
   H2O + Octadecanoyl-phosphate (n-C18:0) => 2 H+ + Octadecanoate (n-C18:0) + Phosphate  (cytosol)
   Genes: yccX [ECED1_0991]

120. 2-acyl-glycerophospho-ethanolamine acyltransferase (n-C18:0), EC 2.3.1.40
   2-Acyl-sn-glycero-3-phosphoethanolamine (n-C18:0) + ATP + Octadecanoate (n-C18:0) => AMP + Phosphatidylethanolamine (dioctadecanoyl, n-C18:0) + Diphosphate  (cytosol)
   Genes: aas [ECED1_3292]

121. 2-acyl-glycerophospho-glycerol acyltransferase (n-C18:0)
   2-Acyl-sn-glycero-3-phosphoglycerol (n-C18:0) + ATP + Octadecanoate (n-C18:0) => AMP + Phosphatidylglycerol (dioctadecanoyl, n-C18:0) + Diphosphate  (cytosol)
   Genes: aas [ECED1_3292]

122. Acyl-(acyl carrier protein):phosphate acyltransferase (C18:1)
   H+ + Cis-octadec-11-enoyl-[acyl-carrier protein] (n-C18:1) + Phosphate => Acyl carrier protein + Octadecanoyl-phosphate (n-C18:1)  (cytosol)
   Genes: acpP [ECED1_1237] and plsX [ECED1_1233]

123. Acylphosphatase (C18:1)
   H2O + Octadecanoyl-phosphate (n-C18:1) => 2 H+ + Octadecenoate (n-C18:1) + Phosphate  (cytosol)
   Genes: yccX [ECED1_0991]